A human gene variant entry

[Variations]
- mutations; OmimVar: 604327

[Networks]
- Glycosaminoglycan biosynthesis (nt06029)

[Diseases]
- Ehlers-Danlos syndrome, spondylodysplastic type (H02239)

The variant described above: B4GALT7 mutation
KEGG variant 11285v1, Homo sapiens
Type: Loss of function
Gene: B4GALT7  beta-1,4-galactosyltransferase 7

[References]
- Okajima T et al. Molecular basis for the progeroid variant of Ehlers-Danlos syndrome. Identification and characterization of two mutations in galactosyltransferase I  gene. J Biol Chem 274:28841-4 (1999) doi:10.1074/jbc.274.41.28841
